# 1-Pyrroline
KEGG compound C15668
Also called: 3,4-Dihydro-2H-pyrrole

[Properties]
* Formula: C4H7N
* Exact mass: 69.0578
* Mol weight: 69.11

[Reactions]
* Anthranilate + 1-Pyrroline <=> Peganine (R08477)

[Cross-references]
* CAS: 5724-81-2
* PubChem: 47204995
* NIKKAJI: J26.032K
